Left side:
- apo-[ACP]: GENERIC:9690; reactive part L-serine residue (CHEBI:29999)
- acetyl-CoA [acetyl-CoA(4−)]: CHEBI:57288; formula C23H34N7O17P3S, charge -4; SMILES CC(=O)SCCNC(=O)CCNC(=O)[C@H](O)C(C)(C)COP(=O)([O-])OP(=O)([O-])OC[C@H]1O[C@@H](n2cnc3c(N)ncnc32)[C@H](O)[C@@H]1OP(=O)([O-])[O-]
Right side:
- acetyl-[ACP]: GENERIC:9621; reactive part O-(S-acetylpantetheine-4'-phosphoryl)-L-serine residue (CHEBI:78446)
- adenosine 3',5'-bisphosphate [adenosine 3',5'-bismonophosphate(4−)]: CHEBI:58343; formula C10H11N5O10P2, charge -4; SMILES Nc1ncnc2c1ncn2[C@@H]1O[C@H](COP(=O)([O-])[O-])[C@@H](OP(=O)([O-])[O-])[C@H]1O
- H(+) [hydron]: CHEBI:15378; formula H, charge 1; SMILES [H+]
Reaction SMILES (left to right): *N[C@@H](CO)C(*)=O.CC(=O)SCCNC(=O)CCNC(=O)[C@H](O)C(C)(C)COP(=O)([O-])OP(=O)([O-])OC[C@H]1O[C@@H](N2C=NC3=C2N=CN=C3N)[C@H](O)[C@@H]1OP(=O)([O-])[O-]>>*N[C@@H](COP(=O)([O-])OCC(C)(C)[C@@H](O)C(=O)NCCC(=O)NCCSC(C)=O)C(*)=O.NC1=NC=NC2=C1N=CN2[C@@H]1O[C@H](COP(=O)([O-])[O-])[C@@H](OP(=O)([O-])[O-])[C@H]1O.[H+]
Status: approved, chemically balanced.

Enzymes curated in Swiss-Prot (5 proteins, 5 organisms):
- Homo sapiens (Human): AASDHPPT, L-aminoadipate-semialdehyde dehydrogenase-phosphopantetheinyl transferase (Q9NRN7; physiological direction left-to-right; experimental; PMID:12815048, PMID:18022563)
- Mus musculus (Mouse): Aasdhppt, L-aminoadipate-semialdehyde dehydrogenase-phosphopantetheinyl transferase (Q9CQF6; physiological direction left-to-right; by similarity)
- Pongo abelii (Sumatran orangutan) (Pongo pygmaeus abelii): AASDHPPT, L-aminoadipate-semialdehyde dehydrogenase-phosphopantetheinyl transferase (Q5NVE1; physiological direction left-to-right; by similarity)
- Rattus norvegicus (Rat): Aasdhppt, L-aminoadipate-semialdehyde dehydrogenase-phosphopantetheinyl transferase (B2RYJ4; physiological direction left-to-right; by similarity)
- Xenopus laevis (African clawed frog): aasdhppt, L-aminoadipate-semialdehyde dehydrogenase-phosphopantetheinyl transferase (Q6DJH2; physiological direction left-to-right; by similarity)

Literature: PMID:12815048

These participants make up RHEA:46564: apo-[ACP] + acetyl-CoA = acetyl-[ACP] + adenosine 3',5'-bisphosphate + H(+)
Comment: The human PPTase, in common with its prokaryotic counterparts, appears capable of transferring the 4′-phosphopantetheinyl moiety from CoA to apo-[ACP], regardless of whether the CoA is presented in the free thiol form or as an acetyl thioester (PMID:12815048).
